dibenzofuran degradation (MetaCyc pathway; reactions matched in BKMS-react)

- carbazole 1,9a-dioxygenase (EC 1.14.12.22);  (EC 1.14.12): dibenzofuran + NADH + H+ + O2 = 2,2',3-trihydroxybiphenyl + NAD+
   note: dibenzofuran 4,4a-dioxygenase; natural substrates
   ids: KEGG R05434; MetaCyc R606-RXN; BRENDA BS411986_WOP
-  (EC 1.13.11): 2,2,3-trihydroxybiphenyl + dioxygen = (2Z,2E)-2-hydroxy-6-oxo-6-(2-hydroxyphenyl)-hexa-2,4-dienoate + H+
   note: natural substrates
   ids: MetaCyc R607-RXN
- 2,6-dioxo-6-phenylhexa-3-enoate hydrolase (EC 3.7.1.8): (2Z,2E)-2-hydroxy-6-oxo-6-(2-hydroxyphenyl)-hexa-2,4-dienoate + H2O = (2Z)-2-hydroxypenta-2,4-dienoate + salicylate + H+
   note: natural substrates
   ids: MetaCyc R608-RXN
Gene names in square brackets are Swiss-Prot proteins with that EC number.